Thermodynamics of the reactions of glycine formiminotransferase (EC 2.1.2.4), NIST TECRDB

5-formiminotetrahydrofolate(aq) + glycine(aq) = N-formiminoglycine(aq) + tetrahydrofolate(aq)
  Uyeda K.; Rabinowitz J.C.; J. Biol. Chem.; 240 1701 (1965). Method: spectrophotometry. Buffer: potassium phosphate (0.069 mol dm-3).
  - K' 3.1, T 298.15 K, pH 7, rating B
5-formiminotetrahydrofolate(aq) + glycine(aq) = N-formiminoglycine(aq) + tetrahydrofolate(aq)
  Rabinowitz J.C.; Pricer W.E.; J. Am. Chem. Soc.; 78 4176 (1956). Method: spectrophotometry. Buffer: potassium maleate.
  - K' 5, T 310.15 K, pH 7, rating C